UDP-alpha-D-glucuronate biosynthesis in Escherichia coli (strain K12)

Class: Nucleotide-sugar biosynthesis

Sub-pathway: UDP-alpha-D-glucuronate from UDP-alpha-D-glucose
Step 1 of 1: UDP-glucose 6-dehydrogenase, gene ugd (b2028), UniProt P76373, EC 1.1.1.22
  UDP-alpha-D-glucose + 2 NAD(+) + H2O = UDP-alpha-D-glucuronate + 2 NADH + 3 H(+) [RHEA:23596] PMID:12851388
  Evidence for the pathway: curator inference (PMID:12851388)
